An enzyme

Reactions in KEGG
  S-Adenosyl-L-methionine + Ecgonone <=> S-Adenosyl-L-homocysteine + Ecgonone methyl ester (R13502)

Pathways
  Tropane, piperidine and pyridine alkaloid biosynthesis (map00960)
  Metabolic pathways (map01100)
  Biosynthesis of secondary metabolites (map01110)

Name of this enzyme: methylecgonone synthase
EC 2.1.1.403
Also called: MT4

Orthologs
  methylecgonone synthase (MT4, K28316)
